CYTH2: pathway-derived functional interactions
Reactome functional interaction network. Organism: Homo sapiens.

CYTH2 acts on [activation, same complex, shared input] ARF1.
CYTH2 acts on [activation] RHOA.
CYTH2 acts on and is acted on by [activation, shared input] ARF6.
CYTH2 is acted on by [activation] ADRB2, EGF, EGFR, GNA13, GNGT1, WUGSC:H_GS165O14.2.
CYTH2 is functionally linked, without direction, to [same complex, shared input] GNAQ, IPCEF1.
CYTH2 is functionally linked, without direction, to [same complex] ARRB1, ARRB2.